One subsystem of OptFlux repository model iWV1314, a genome-scale metabolic model of an organism that the file does not name: 9 reactions.

Boundary reactions, extracellular, closed by default: D-arabinitol_C5H12O5; xylitol_C5H12O5; galactitol_C6H14O6; D-mannitol_C6H14O6; methanol_CH4O; ethanol_C2H6O; glycerol_C3H8O3; erythritol_C4H10O4; D-sorbitol_C6H14O6.

Subsystem: Uptake reactions (Alcohols)